Alanine
Homo sapiens, Comparative Toxicogenomics Database, MeSH D000409

Interactions in context:
- DEK protein results in increased chemical synthesis of and results in increased secretion of Alanine (PMID 28558019)

Effects on cell and tissue processes:
- [bisphenol A affects alanine biosynthetic process] which results in increased secretion of Alanine, in Hep G2 Cells (PMID 31121516)
- [bisphenol AF affects alanine biosynthetic process] which results in increased secretion of Alanine, in Hep G2 Cells (PMID 31121516)
- [bisphenol F affects alanine biosynthetic process] which results in increased secretion of Alanine, in Hep G2 Cells (PMID 31121516)
- [bisphenol S affects alanine biosynthetic process] which results in increased secretion of Alanine, in Hep G2 Cells (PMID 31121516)
- [4'-methoxy-1-naphthylfenoterol affects alanine metabolic process] which results in increased abundance of Alanine, in Pancreas, Cell Line, Tumor (PMID 28741686)
- [[Cadmium Chloride results in increased abundance of Cadmium] which affects alanine metabolic process] which results in increased abundance of Alanine, in THP-1 Cells, Macrophages (PMID 32917723)
- PPARG protein inhibits the reaction [[[Cadmium Chloride results in increased abundance of Cadmium] which affects alanine metabolic process] which results in increased abundance of Alanine], in THP-1 Cells, Macrophages (PMID 32917723)
- [Propofol affects alanine metabolic process] which results in increased abundance of Alanine, in Ovary, Cell Line, Tumor (PMID 36207479)
- [Sevoflurane affects alanine metabolic process] which results in increased abundance of Alanine, in Ovary, Cell Line, Tumor (PMID 36207479)
- [malaoxon results in increased alpha-amino acid metabolic process] which results in increased abundance of Alanine, in Hep G2 Cells (PMID 30673264)
- [Malathion results in increased alpha-amino acid metabolic process] which affects the metabolism of Alanine, in Hep G2 Cells (PMID 30673264)
- [Malathion results in increased alpha-amino acid metabolic process] which results in decreased abundance of Alanine, in Hep G2 Cells (PMID 30673264)
- [bisphenol A affects amino acid biosynthetic process] which results in increased secretion of Alanine, in Hep G2 Cells (PMID 31121516)
- [bisphenol AF affects amino acid biosynthetic process] which results in increased secretion of Alanine, in Hep G2 Cells (PMID 31121516)
- [bisphenol F affects amino acid biosynthetic process] which results in increased secretion of Alanine, in Hep G2 Cells (PMID 31121516)
- [bisphenol S affects amino acid biosynthetic process] which results in increased secretion of Alanine, in Hep G2 Cells (PMID 31121516)
- [[Cadmium Chloride results in increased abundance of Cadmium] which affects amino acid metabolic process] which results in decreased abundance of Alanine, in Adipocytes, Cells, Cultured (PMID 35301059)
- [[Melatonin co-treated with ortho-topolin riboside] affects amino acid metabolic process] which results in decreased abundance of Alanine, in A549 Cells (PMID 38325522)
- [[Melatonin co-treated with ortho-topolin riboside] affects amino acid metabolic process] which results in decreased abundance of Alanine, in Lung, Cell Line, Tumor (PMID 38325522)
- [Methotrexate affects amino acid metabolic process] which results in increased abundance of Alanine, in Lymphocytes, Cell Line, Tumor (PMID 36531023)
- [ortho-topolin riboside affects amino acid metabolic process] which results in decreased abundance of Alanine, in Lung, Cell Line, Tumor (PMID 35066937, 38325522)
- Liraglutide inhibits the reaction [[Pyruvaldehyde affects cellular metabolic process] which results in decreased abundance of Alanine], in Neural Stem Cells, Cell Line, Tumor (PMID 35985417)
- [Pyruvaldehyde affects cellular metabolic process] which results in decreased abundance of Alanine, in Neural Stem Cells, Cell Line, Tumor (PMID 35985417)
- [[Vehicle Emissions results in increased abundance of Air Pollutants] which affects cellular metabolic process] which affects the abundance of Alanine, in Lung (PMID 37141245)
- Alanine results in increased negative regulation of toxin transport, in MCF-7 Cells (PMID 28174119)
- Alanine results in increased negative regulation of toxin transport, in Neural Stem Cells, Cell Line, Tumor (PMID 28174119)
- Alanine results in increased negative regulation of toxin transport, in Astrocytes, Cell Line, Tumor (PMID 28174119)
- [Alanine results in increased negative regulation of toxin transport] which results in decreased import of beta-N-methylamino-L-alanine, in MCF-7 Cells (PMID 28174119)
- [Alanine results in increased negative regulation of toxin transport] which results in decreased import of beta-N-methylamino-L-alanine, in Neural Stem Cells, Cell Line, Tumor (PMID 28174119)
- [Alanine results in increased negative regulation of toxin transport] which results in decreased import of beta-N-methylamino-L-alanine, in Astrocytes, Cell Line, Tumor (PMID 28174119)
- [Zoledronic Acid affects regulation of cellular metabolic process] which results in decreased abundance of Alanine, in Kidney Tubules, Proximal, Epithelial Cells, Cell Line (PMID 28871336)
